Methylglyoxal degradation in Bartonella quintana (strain Toulouse) (Rochalimaea quintana)

Class: Secondary metabolite metabolism

Sub-pathway: (R)-lactate from methylglyoxal
Step 2 of 2: Hydroxyacylglutathione hydrolase, gene gloB (BQ13520), UniProt Q6FYC3, EC 3.1.2.6
  an S-(2-hydroxyacyl)glutathione + H2O = a 2-hydroxy carboxylate + glutathione + H(+) [RHEA:21864]
  Cofactors: Zn(2+)
  Evidence for the pathway: by sequence model
